A KEGG ortholog group

## Reactions catalysed
  Geraniol + NAD+ <=> Geranial + NADH + H+ (R10308)

## Pathways
  Pinene, camphor and geraniol degradation (map00907)
  Microbial metabolism in diverse environments (map01120)

## Functional classification
  Enzymes > 1. Oxidoreductases > 1.1  Acting on the CH-OH group of donors > 1.1.1  With NAD+ or NADP+ as acceptor > 1.1.1.347  this ortholog

This ortholog is geraniol dehydrogenase (NAD+).
KEGG ortholog K19653
Symbol: geoA
EC: 1.1.1.347

## References
  Luddeke F et al. Geraniol and geranial dehydrogenases induced in anaerobic monoterpene degradation by Castellaniella defragrans. Appl Environ Microbiol 78:2128-36 (2012) doi:10.1128/AEM.07226-11
